An enzyme

[Reaction]
  (24R,25R)-3alpha,7alpha,12alpha,24-tetrahydroxy-5beta-cholestanoyl-CoA = (24E)-3alpha,7alpha,12alpha-trihydroxy-5beta-cholest-24-enoyl-CoA + H2O

[Reactions in KEGG]
  (24E)-3alpha,7alpha-Dihydroxy-5beta-cholest-24-enoyl-CoA + H2O <=> (24R,25R)-3alpha,7alpha,24-Trihydroxy-5beta-cholestanoyl-CoA (R04809)
  (24R,25R)-3alpha,7alpha,12alpha,24-Tetrahydroxy-5beta-cholestanoyl-CoA <=> (24E)-3alpha,7alpha,12alpha-Trihydroxy-5beta-cholest-24-enoyl-CoA + H2O (R04813)

[Substrates]
  (24R,25R)-3alpha,7alpha,12alpha,24-tetrahydroxy-5beta-cholestanoyl-CoA

[Products]
  (24E)-3alpha,7alpha,12alpha-trihydroxy-5beta-cholest-24-enoyl-CoA; H2O

[Pathways]
  Primary bile acid biosynthesis (map00120)
  Metabolic pathways (map01100)

The enzyme described above: 3alpha,7alpha,12alpha-trihydroxy-5beta-cholest-24-enoyl-CoA hydratase
EC 4.2.1.107
Class: Lyases > Carbon-oxygen lyases > Hydro-lyases
Systematic name: (24R,25R)-3alpha,7alpha,12alpha,24-tetrahydroxy-5beta-cholestanoyl-CoA hydro-lyase [(24E)-3alpha,7alpha,12alpha-trihydroxy-5beta-cholest-24-enoyl-CoA-forming]
Also called: 46 kDa hydratase 2; (24R,25R)-3alpha,7alpha,12alpha,24-tetrahydroxy-5beta-cholestanoyl-CoA hydro-lyase

[Comment]
  This enzyme forms part of the rat peroxisomal multifunctional enzyme perMFE-2, which also exhibits a dehydrogenase activity. The enzyme is involved in the beta-oxidation of the cholesterol side chain in the cholic-acid-biosynthesis pathway.

[Orthologs]
  (3R)-3-hydroxyacyl-CoA dehydrogenase / 3a,7a,12a-trihydroxy-5b-cholest-24-enoyl-CoA hydratase / enoyl-CoA hydratase 2 (HSD17B4, K12405): human HSD17B4

[History]
  EC 4.2.1.107 created 2005

[References]
  Qin YM et al. Recombinant 2-enoyl-CoA hydratase derived from rat peroxisomal multifunctional enzyme 2: role of the hydratase reaction in bile acid synthesis. Biochem J 328 ( Pt 2):377-82 (1997) PMID:9371691
  Xu R and Cuebas DA. The reactions catalyzed by the inducible bifunctional enzyme of rat liver peroxisomes cannot lead to the formation of bile acids. Biochem Biophys Res Commun 221:271-8 (1996) PMID:8619845
  Kinoshita T et al. Synthesis and determination of stereochemistry of four diastereoisomers at the C-24 and C-25 positions of 3alpha,7alpha,12alpha,24-tetrahydroxy-5beta-cholestan-26-oic acid and cholic acid. Chem Pharm Bull 36:134-141 (1988)
  Fujimoto Y et al. Non-stereoselective conversion of the four diastereoisomers at the C-24 and C-25 positions of 3alpha,7alpha,12alpha,24-tetrahydroxy-5beta-cholestan-26-oic acid and cholic acid. Chem Pharm Bull 36:142-145 (1988)
  Kurosawa T et al. Conjugation reactions catalyzed by bifunctional proteins related to beta-oxidation in bile acid biosynthesis. Steroids 66:107-14 (2001) PMID:11146090
  Russell DW. The enzymes, regulation, and genetics of bile acid synthesis. Annu Rev Biochem 72:137-74 (2003) PMID:12543708
